Organism: Homo sapiens

Receptors in cell-cell communication lists:
SLC29A1 (Equilibrative nucleoside transporter 1): listed by MEBOCOST; metabolite transporter
SLC29A2 (Equilibrative nucleoside transporter 2): listed by MEBOCOST; metabolite transporter

Ligand: Inosine